Transport systems of one family in the Transporter Classification Database (Putative transport proteins).

Uncharacterized protein of 187 aas and 5 TMSs in a 2 + 2 + 1 arrangement.
Example: UP of Beckwithbacteria bacterium
Protein: AKM78932 - AKM78932.1 protein of unknown function with transmembrane region - Candidatus Beckwithbacteria bacterium GW2011_GWC1_49_16 - 5 TMS

Uncharacterized protein of 175 aas and 5 TMSs.
Example: UP of candidate division WWE3 bacterium
Protein: KKT83979 - KKT83979.1 hypothetical protein UW82_C0029G0016 - candidate division WWE3 bacterium GW2011_GWC2_44_9 - 4 TMS

Uncharacterized protein of 177 aas and 5 TMSs.
Example: UP of Microgenomates bacterium
Protein: KUK79388 - KUK79388.1 hypothetical protein XD95_0433 - Microgenomates bacterium 39_7 - 5 TMS

Uncharacterized protein of 176 aas and 5 TMSs.
Example: UP from a groundwater metagenome
Protein: K2B0T9 - Uncharacterized protein - groundwater metagenome - 5 TMS

Uncharacterized protein of 153 aas and 5 TMSs.
Example: UP of Candidatus Gottesmanbacteria bacterium
Protein: OGG12467.1 - hypothetical protein A2875_04365 - Candidatus Gottesmanbacteria bacterium RIFCSPHIGHO2_01_FULL_46_14 - 6 TMS

Uncharacterized protein of 158 aas and 5 TMSs.
Example: UP of Candidatus Pacebacteria bacterium
Protein: OGJ16800.1 - hypothetical protein A2632_02030 - Candidatus Pacebacteria bacterium RIFCSPHIGHO2_01_FULL_46_16 - 5 TMS

Uncharacterized protein of 181 aas and 5 TMSs.
Example: UP of candidate division WWE3 bacterium
Protein: OGC46183.1 - hypothetical protein A2793_02705 - candidate division WWE3 bacterium RIFCSPHIGHO2_01_FULL_38_45 - 5 TMS

This is The Unculturable Bacterial Uncharacterized 5 TMS Protein-1 (UBUP1) Family (TC 9.B.236).